Text mining of the figure suggests these Homo sapiens genes: IDH1, E2F3, E2F8, E2F1, E2F2, E2F4, E2F5, E2F6, E2F7

Caption: Schematic representation depicting the possible roles of IDH1 overexpression in Ovarian Cancer. IDH1 converts isocitrate to αKG and CO2, with concomitant production of NADPH from NADP+. In ovarian cancer cells (left panel), wild-type IDH1 up regulation increased TCA cycle metabolism and determines the increased amount of αKG and NADPH production which in turn provide high levels of reducing equivalents to sustain lipid biosynthesis and redox homeostasis and activate the αKG-dependent dioxygenases, histone demethylases. JHDM enzymes decrease histone H3K9 methylation on E2F target genes resulting in the activation of transcription of gene involved in cancer cell proliferation and tumor progression. IDH1 knockdown or its pharmacological inactivation (right panel) increased the repressive histone H3K9 methylation at multiple E2F target gene loci leading to ovarian cancer cell senescence. These data suggest that impairment of IDH1 may act as a new therapeutic target to affect both the metabolism and epigenetics of ovarian cancer cells and provide the rationale for the preclinical assessment of specific wild-type IDH1 inhibitors as anti-cancer agents (alone or in combination with other agents). Critical open questions in this pathway are marked with a question mark and include: the understanding of the mechanisms driving the overexpression of IDH1 in ovarian cancer cells; whether this upregulation also affects the ovarian cancer spreading and metastasis formation; if IDH1 inhibition cooperates with treatments currently available for ovarian cancer patients; if IDH1 WT inhibitors could be generated and used in vivo and why IDH1 inhibition does not lead to SASP production.
Paper: A new role for IDH1 in the control of ovarian cancer cells metabolism and senescence. Maura Sonego, et al. Ann Transl Med. 2020 Jun;8(12):780. PMC7333143, F1
Pathway figure: Schematic representation depicting the possible roles of IDH1 overexpression in Ovarian Cancer
